Enzyme: Transferred to 1.3.8.8
EC 1.3.99.13
Class: Oxidoreductases > Acting on the CH-CH group of donors > With unknown physiological acceptors

## Comment
  Transferred entry: long-chain-acyl-CoA dehydrogenase. Now EC 1.3.8.8, long-chain-acyl-CoA dehydrogenase

## History
  EC 1.3.99.13 created 1989, deleted 2012
